C2orf42: innate immunity interactions
Curated in InnateDB. Organism: Homo sapiens.

- ALAS1 interacts with C2orf42 (physical association). two hybrid, PMID 25416956